Pathway figure: Proposed mechanism for AHAS modification of ThDP
Paper: Commercial AHAS-inhibiting herbicides are promising drug leads for the treatment of human fungal pathogenic infections. Mario D. Garcia, et al. Proc Natl Acad Sci U S A. 2018 Oct 9;115(41):E9649-E9658. PMC6187177, F3

Caption: Proposed mechanism for AHAS modification of ThDP. Our kinetic, structural, and MS data suggest that, upon herbicide binding, ThDP is primarily altered into two analogs: ThThDP or ThAthDP. Turnover conditions and molecular oxygen [which binds AHAS nearby ThDP ()] are required for this to occur (, ), implying that the presence of the hydroxyethyl (He) ThDP intermediate in the active site is required for either herbicide binding and/or the generation of peracetate, a product of the oxygenase activity of AHAS (). From these results, the following mechanism has been developed. In pathway a, free peracetate or molecular oxygen (, ) (both trapped in the active site by the herbicide) () react with the C2 carbene of ThDP, producing ThThDP. The thiazolone ring is then hydrolyzed by hydroxide and ring-opened, leading to intermediate thiamine ethenethiolcarbamate diphosphate (ThEthCDP), which undergoes decarboxylation of the carbamic acid group to give ThAthDP (). Alternatively, in pathway b, ThAthDP is produced by a parallel mechanism that involves direct nucleophilic ring opening of the thiazolium ring of ThDP, producing formamidoethenethiol diphosphate (ThFAthDP) (, ). Hydroxide then induces cleavage of the N–CHO bond to give ThAthDP (). The ThDP related molecules depicted in blue have been observed in the crystal structures of AHAS in complex with the herbicide, except for intact ThDP, which is observed in the crystal structure of uninhibited CaAHAS.
